EIF4G3: innate immunity interactions
Curated in InnateDB. Organism: Homo sapiens.

- EIF4E interacts with EIF4G3 (physical association). two hybrid pooling approach, PMID 16189514